Target: DYNC1H1
Organism: Homo sapiens
Identifier: Q14204
Protein name: Cytoplasmic dynein 1 heavy chain 1

Regulation collected from pathway and interaction resources:
PAFAH1B1 (Platelet-activating factor acetylhydrolase IB subunit beta) activates DYNC1H1 [BioGRID, HINT, Lit-BM-17, SIGNOR, Wang; PMID 36692009, 37322240, 11889140, 26496610, 32341549, 35271311, 38547289, 12885786, 19622634, 27173435, 11163259]
NDEL1 (Nuclear distribution protein nudE-like 1) activates DYNC1H1 [HPRD, SIGNOR; PMID 11163259]
AR (Androgen receptor) regulates transcription of DYNC1H1 [HTRIdb; PMID 20610535]
Binding partners, no direction known: ACTR1A [HINT, Wang; PMID 26496610, 35271311]; DCTN1 [HINT, Wang; PMID 26496610, 35271311]; DCTN2 [HINT, Wang; PMID 26496610, 35271311]; DYNC1I2 [HINT, Wang; PMID 24986880, 29420470, 33961781, 35271311, 36071160, 38547289]; DYNLL1 [HINT, HPRD, Wang; PMID 14760703, 26496610, 33961781, 35271311]; HTT [HINT, IntAct, Lit-BM-17; PMID 17548833, 17500595, 32814053]; MAPRE1 [HINT, Wang; PMID 26496610, 35271311]; YWHAG [HPRD, Wang; PMID 15324660]; YWHAZ [HINT, SPIKE; PMID 15161933, 35271311]

Intercellular roles and location: ecm, extracellular, intracellular